Dopamine beta-hydroxylase (gene DBH, UniProt P09172, HMDBP00253, locus 9q34); also called Dopamine beta-monooxygenase, Soluble dopamine beta-hydroxylase

Organism: Homo sapiens
EC: 1.14.17.1
Location: Cytoplasmic vesicle; Cytoplasmic vesicle; Single-pass type II membrane protein; secretory vesicle membrane; secretory vesicle; chromaffin granule membrane; Single- pass type II membrane protein (Potential)
General function: Involved in monooxygenase activity
Specific function: Conversion of dopamine to noradrenaline.
Domains: Cu2_monooxygen (PF01082), DOMON (PF03351)

Reactions:
reaction R02535 (experimental data)

Associated metabolites:
Dopamine (PMID 17258889, 17561816, 17625104, 17287146, 17433386); Norepinephrine; Copper; Ascorbic acid (PMID 17139284, 17016423, 9505234, 1894598, 10947967); Fumaric acid; Oxygen; Water; Propylthiouracil (PMID 880264); Disulfiram (PMID 19720750); Dehydroascorbic acid

Pathways:
(R)-noradrenaline biosynthesis; Alkaptonuria (SMP00169); Aromatic L-Aminoacid Decarboxylase Deficiency (SMP00170); Disulfiram Action Pathway (SMP00429); Dopamine beta-hydroxylase deficiency (SMP00498); Hawkinsinuria (SMP00190); Monoamine oxidase-a deficiency (MAO-A) (SMP00533); Tyrosine hydroxylase deficiency (SMP00497); Tyrosine metabolism (map00350); Tyrosine metabolism (map00350); Tyrosine metabolism (map00350); Tyrosinemia Type I (SMP00218); Tyrosinemia, transient, of the newborn (SMP00494)

Gene Ontology:
Biological process: cellular nitrogen compound metabolic process; response to copper ion; regulation of cell proliferation; glucose homeostasis; regulation of apoptotic process; synaptic transmission; locomotory behavior; response to estradiol stimulus; bone development; dopamine catabolic process; visual learning; memory; response to peptide hormone stimulus; blood vessel remodeling; norepinephrine biosynthetic process; leukocyte migration; positive regulation of vasoconstriction; response to pain; response to ozone; catecholamine biosynthetic process; response to iron ion; multicellular organismal aging; behavioral response to ethanol; cellular response to manganese ion; cellular response to nicotine; cytokine production; fear response; homoiothermy; leukocyte mediated immunity; maternal behavior; octopamine metabolic process; response to amphetamine; sensory perception of taste; social behavior
Cellular component: integral to membrane; membrane; dendrite; extracellular region; neuronal cell body; apical part of cell; transport vesicle membrane; terminal button; chromaffin granule; chromaffin granule lumen; chromaffin granule membrane; varicosity
Function: ion binding; cation binding; metal ion binding; binding; catalytic activity; transition metal ion binding; oxidoreductase activity; monooxygenase activity; oxidoreductase activity, acting on paired donors, with incorporation or reduction of molecular oxygen, reduced ascorbate as one donor, and incorporation of one atom of oxygen; copper ion binding; dopamine beta-monooxygenase activity
Molecular function: copper ion binding; L-ascorbic acid binding; dopamine beta-monooxygenase activity
Process: metabolic process; cellular process; cellular metabolic process; oxidation reduction; cellular amino acid and derivative metabolic process; cellular amino acid metabolic process; cellular amino acid derivative metabolic process; cellular biogenic amine metabolic process; catecholamine metabolic process; histidine family amino acid metabolic process; histidine metabolic process; histidine catabolic process

References:
PMID 15489334, PMID 15164053, PMID 16335952, PMID 10391209, PMID 3443096, PMID 2922261, PMID 8546710, PMID 10490716, PMID 10391210, PMID 11857564